Relations of Homo sapiens ATP1B4 in PathBank, through Pathway Commons
The pairs below are inferred automatically from reactions and complexes. Any citations are for those, not for the pair itself.

ATP1B4 catalyses a step that follows the step catalysed by ATP4A; ATP4B; SCN10A; SCN1B; SLC12A6 [PMID 8663127, 8833915, 9159180, 10187864, 10347194, 10456317 and 4 more].
ATP1B4 catalyses a step that precedes the step catalysed by SCN10A; SCN1B; SLC12A1 [PMID 7629105, 8640224, 8833915, 9159180, 10456317, 10617769 and 2 more]; SLC12A3 [PMID 8528245, 8670281, 8812482, 8833915, 9159180, 10456317 and 1 more]; SLC1A1 [PMID 8833915, 9159180, 10456317, 14530974]; SLC38A4 [PMID 1348489, 1376926, 7534987, 8833915, 8954799, 9159180 and 12 more]; SLC3A2 [PMID 1348489, 1376926, 7534987, 8833915, 8954799, 9159180 and 12 more]; SLC6A2 [PMID 8833915, 9159180, 10456317, 12719981]; SLC6A20 [PMID 8833915, 9159180, 10456317, 15632147, 18195088, 18400692 and 2 more]; SLC6A3 [PMID 8833915, 9159180, 10456317, 12719981]; SLC6A4 [PMID 8833915, 9159180, 10456317, 12719981]; SLC7A6 [PMID 8833915, 9159180, 10456317, 11546643, 14770309, 14770310 and 1 more]; SLC7A7 [PMID 8833915, 9159180, 10456317, 11546643, 14770310, 18195088].